Kinetic measurements of one enzymatic reaction
Arabidopsis thaliana: glycine hydroxymethyltransferase (EC 2.1.2.1), SHM3 (Q94JQ3). Source: One-carbon metabolism in plants: characterization of a plastid serine hydroxymethyltransferase (PMID 20518745).
  - forward direction; rate law Uncompetitive substrate inhibition; recombinant; pH 8.5, 30 °C; kcat 8.7 ± 0.2 s^-1, Km(Tetrahydropteroyl tri-L-glutamate) 3.06e-06 ± 3e-08 M, concentration(L-Serine) 0.0025 M, Ki(Tetrahydropteroyl tri-L-glutamate) 2.2e-05 ± 3e-07 M, kcat/Km(Tetrahydropteroyl tri-L-glutamate) 2.84e+06 ± 7e+04 M^-1 s^-1, concentration(Tetrahydropteroyl tri-L-glutamate) 3e-07 to 0.00096 M

Reaction: L-Serine + Tetrahydropteroyl tri-L-glutamate <-> H2O + Glycine + 5,10-Methylenetetrahydropteroyl tri-L-glutamate (SABIO-RK)